Organism: Homo sapiens
Category: Metabolite Pathway / Metabolic

Description
Molindone is a drug that is not metabolized by the human body as determined by current research and biotransformer analysis. Molindone passes through the liver and is then excreted from the body mainly through the kidney.

Proteins
Solute carrier organic anion transporter family member 1B1 (SLCO1B1, Q9Y6L6)

Compounds and other labels in the diagram
Liver; Molindone

References
PMID 29126136, PMID 10358072, PMID 10601278, PMID 10644574

Pathway: Molindone Drug Metabolism (SMP0130888)